# Tirofiban
KEGG compound C07965

## Properties
* Formula: C22H36N2O5S
* Exact mass: 440.2345
* Mol weight: 440.60

## Comment
* Same as: D08607

## Cross-references
* CAS: 144494-65-5
* PubChem: 10166
* ChEBI: 9605
* PDB-CCD: AGG[PDBj]
* J-GLOBAL: J523.557J
